MNXR130564: 3(or 17)alpha-hydroxysteroid dehydrogenase

Reaction: 5beta-Pregnan-3alpha,21-diol-20-one (MNXM164361) + NADP(+) (MNXM5) = 5beta-Pregnan-21-ol-3,20-dione (MNXM166592) + NADPH (MNXM738702)
Not balanced or not checked.
Compounds:
- 5beta-Pregnan-3alpha,21-diol-20-one (MNXM164361; sabiorkM:26648)
- NADP(+) (MNXM5; chebi:58349), C21H25N7O17P3, charge -3, SMILES NC(=O)C1=CC=C[N+]([C@@H]2O[C@H](COP(=O)([O-])OP(=O)([O-])OC[C@H]3O[C@@H](N4C=NC5=C4N=CN=C5N)[C@H](OP(=O)([O-])[O-])[C@@H]3O)[C@@H](O)[C@H]2O)=C1
- 5beta-Pregnan-21-ol-3,20-dione (MNXM166592; sabiorkM:26647)
- NADPH (MNXM738702; chebi:57783), C21H26N7O17P3, charge -4, SMILES NC(=O)C1=CN([C@@H]2O[C@H](COP(=O)([O-])OP(=O)([O-])OC[C@H]3O[C@@H](N4C=NC5=C4N=CN=C5N)[C@H](OP(=O)([O-])[O-])[C@@H]3O)[C@@H](O)[C@H]2O)C=CC1
EC numbers: 1.1.1.209 (3(or 17)alpha-hydroxysteroid dehydrogenase); 1.1.1.213 (3alpha-hydroxysteroid dehydrogenase (Re-specific)); 1.1.1.50 (3alpha-hydroxysteroid 3-dehydrogenase (Si-specific))

The same reaction in each source database:
- SABIO-RK 11515: NADP+ + 5beta-Pregnan-3alpha,21-diol-20-one = H+ + NADPH + 5beta-Pregnan-21-ol-3,20-dione
